Relations of Homo sapiens Nicotine in Comparative Toxicogenomics Database, through Pathway Commons

Nicotine is used to produce (-)-cotinine.